# choline:acceptor 1-oxidoreductase
KEGG reaction R01025

Equation
Choline + Acceptor <=> Betaine aldehyde + Reduced acceptor

Compounds
- Acceptor (C00028)
- Reduced acceptor (C00030)
- Choline (C00114, C5H14NO)
- Betaine aldehyde (C00576, C5H12NO)

Substrate-product pairs
- Choline / Betaine aldehyde (RC00087)

Pathways
- Glycine, serine and threonine metabolism (map00260)
- One carbon pool by folate (map00670)
- Metabolic pathways (map01100)

Modules
- Betaine biosynthesis, choline => betaine (M00555)

Enzymes
- choline dehydrogenase (EC 1.1.99.1)

Orthologs
- choline dehydrogenase (betA, CHDH, K00108): human CHDH; E. coli betA

Cross-references
- RHEA: 17436
